MNXR161858: Phospholipid: diacylglycerol acyltransferase (18:1(9Z)/16:0/16:0)

Reaction: 1-22:6(4Z,7Z,10Z,13Z,16Z,19Z)-2-lysophosphatidylcholine + Triacylglycerol (18:1(9Z)/16:0/16:0) = Phosphatidylcholine(22:6(4Z,7Z,10Z,13Z,16Z,19Z)/16:0) + 1,2-Diacyl-sn-glycerol (1-(9Z)-octadecenoyl,2-hexadecanoyl, 18:1(9Z)/16:0)
Not balanced or not checked.
Compounds:
- 1-22:6(4Z,7Z,10Z,13Z,16Z,19Z)-2-lysophosphatidylcholine (MNXM1091655; biggM:1agpc226)
- Triacylglycerol (18:1(9Z)/16:0/16:0) (MNXM1094214; biggM:tag1819Z160160)
- Phosphatidylcholine(22:6(4Z,7Z,10Z,13Z,16Z,19Z)/16:0) (MNXM1093810; biggM:pc226n3160)
- 1,2-Diacyl-sn-glycerol (1-(9Z)-octadecenoyl,2-hexadecanoyl, 18:1(9Z)/16:0) (MNXM146745; biggM:12dgr1819Z160)

The same reaction in each source database:
- BiGG PLDAGAT_OLE_PALM_PALM_PC_7_c (Phospholipid: diacylglycerol acyltransferase (18:1(9Z)/16:0/16:0)): 1-22:6(4Z,7Z,10Z,13Z,16Z,19Z)-2-lysophosphatidylcholine + Triacylglycerol (18:1(9Z)/16:0/16:0) = 1,2-Diacyl-sn-glycerol (1-(9Z)-octadecenoyl,2-hexadecanoyl, 18:1(9Z)/16:0) + Phosphatidylcholine(22:6(4Z,7Z,10Z,13Z,16Z,19Z)/16:0)
